Pathway figure: Diagram showing the mechanisms of CHAC2
Paper: CHAC2, downregulated in gastric and colorectal cancers, acted as a tumor suppressor inducing apoptosis and autophagy through unfolded protein response. Shuiping Liu, et al. Cell Death Dis. 2017 Aug;8(8):e3009. PMC5596586, F6
Possible Homo sapiens genes, matched automatically to the figure's text: CHAC2, ATF6, ATF4, BID, BAX

Caption: Diagram showing the mechanisms of CHAC2. The downregulated CHAC2 can be degraded by ubiquitin-proteasome pathway in gastric and colorectal cancers. CHAC2 induces UPR and promotes the mitochondrial apoptotic pathway by releasing cyto c which further activates caspase-dependent signaling. ER, endoplasmic reticulum; UPR, unfolded protein response
